Oxidative stress response

Organism: multiple species (generic pathway)
Source: PANTHER Pathway P00046

Outcomes:
- Cell Death: positive regulators: genes (RNA)
- Cell Survival: positive regulators: genes (RNA)
- Translation: positive regulators: MNK1/2 {active}

Oxidative stress is a pathogenic condition that causes cellular damage. In a normal functioning cell, several transcription factors respond to this threat by modulating expression of genes whose products relieve the altered redox status. This pathway illustrates some of the intracellular signalling response regulating such gene expression.
Medline=10207617
Medline=10487205
Medline=10557107
Medline=11274345
Medline=12115731
Website=www.cellsignal.com (copyright 2002 Cell Signalling Technology, Inc.)
PMID: 10207617
PMID: 10487205
PMID: 10557107
PMID: 11274345
PMID: 12115731

Steps (the source gives no order; links and order are inferred where one step's product is used by another):

Reaction 1: Dissociation
Reaction: Complex (TRX/ASK-1) -> TRX + ASK-1 {active}
Takes place in: cytosol
Positive regulators: Oxidative Stress ROS, UV
Where:
  Complex (TRX/ASK-1) = complex of TRX, ASK-1
  TRX: family of Homo sapiens TXN; Anopheles gambiae AGAP009584; Aspergillus nidulans FGSC A4 TRX1; Bos taurus TXN; Caenorhabditis elegans trx-4, png-1; Dictyostelium discoideum DDB_G0276057; Drosophila melanogaster dhd, CG13473, Trx2; Gallus gallus TXN; Macaca mulatta TXN; Mus musculus Txndc2, Txn1; Neurospora crassa OR74A NCU06556; Pan troglodytes TXN; Plasmodium falciparum 3D7 TRX1; Rattus norvegicus Txn1; Saccharomyces cerevisiae S288C TRX2, TRX1; Schizosaccharomyces pombe 972h- trx1
Followed by: step 2, step 7

Reaction 2: State transition
Reaction: ATP + MKK4 -> MKK4 {active} + ADP
Takes place in: cytosol
Enzyme or catalyst: ASK-1 {active}
Where:
  MKK4: family of Homo sapiens MAP2K4; Danio rerio map2k4a; Macaca mulatta MAP2K4, MAP3K4; Mus musculus Map2k4, Map3k4; Pan troglodytes MAP2K4; Rattus norvegicus Map3k4
Followed by: step 8, step 3

Reaction 3: State transition
Reaction: ATP + JNK1/2 -> ADP + JNK1/2 {active}
Takes place in: cytosol
Enzyme or catalyst: MKK4 {active}
Inhibitors (-): MKP5
Where:
  JNK1/2: family of Homo sapiens MAPK9, MAPK8; Bos taurus MAPK10; Caenorhabditis briggsae A0AAE9EUM1; Caenorhabditis elegans jnk-1; Canis lupus familiaris MAPK9; Danio rerio mapk8b; Drosophila melanogaster bsk; Gallus gallus MAPK9, MAPK8, MAPK10; Macaca mulatta MAPK8; Monodelphis domestica MAPK9; Mus musculus Mapk9, Mapk8; Ornithorhynchus anatinus MAPK9; Pan troglodytes MAPK9, MAPK8; Rattus norvegicus Mapk9
  MKP5: family of Homo sapiens DUSP14, DUSP2, DUSP16, DUSP19, DUSP15, DUSP5, DUSP7, DUSP21, DUSP13B, DUSP4, DUSP12, DUSP22, STYX, DUSP1, DUSP18, STYXL2, DUSP26, DUSP3, DUSP6, DUSP10, DUSP29, DUSP9, DUSP8; Anopheles gambiae 1277751; Arabidopsis thaliana DSPTP1, PHS1, MKP1; Bos taurus DUSP26, DUSP10, DUSP1, STYX, DUSP4, DUSP9, DUSP19, DUSP14, DUSP6, DUSP3; Caenorhabditis briggsae A0AAE9DUC6, A0AAE9J0W3; Caenorhabditis elegans F13D11.3, C04F12.8, F26A3.4, C24F3.2, C16A3.2, vhp-1, Y54F10BM.13, lip-1; Canis lupus familiaris DUSP4, DUSP5, DUSP14, DUSP10, DUSP6; Danio rerio dusp6; Drosophila melanogaster CG15528, Mkp, MKP-4, puc, Mkp3; Gallus gallus MKP3, DUSP10; Macaca mulatta DUSP18, DUSP21, DUSP26, STYXL2, DUSP10, DUSP16, DUSP7, DUSP14; Monodelphis domestica F7DK42, F7DFP1, DUSP19, DUSP10; Mus musculus Dusp28, Dusp9, Dusp16, Dusp13b, Dusp10, Dusp6, Dusp5, Dusp2, Dusp19, Dusp8, Dusp22, Dusp14, Dusp12, Dusp7, Dusp18, Dusp3, Dusp26, Dusp4, Dusp1, Dusp21, Styx, Styxl1; Ornithorhynchus anatinus STYX, DUSP14, DUSP10, DUSP7; Oryza sativa Japonica Group A0A0P0V2G6, Os01g0390900; Pan troglodytes STYX, DUSP16, DUSP21, DUSP3, DUSP1, DUSP4, DUSP7, DUSP26, DUSP12, STYXL2, DUSP6, DUSP29, DUSP14; Plasmodium falciparum 3D7 YVH1; Rattus norvegicus Dusp14, Dusp14l1, Dusp6, Dusp5, Dusp13b, Dusp2, Dusp9, Dusp1, Dusp4, Styx, Dusp16, Dusp12, Dusp22, Dusp10, Dusp26, Dusp21, Dusp7; Saccharomyces cerevisiae S288C YVH1; Schizosaccharomyces pombe 972h- yvh1; Xenopus tropicalis dusp1
Followed by: step 6, step 4

Reaction 4: Transport
Reaction: JNK1/2 {active} [cytosol] -> JNK1/2 {active} [nucleus]
Followed by: step 11, step 12, step 5

Reaction 5: State transition
Reaction: ATP + c-jun -> ADP + c-jun {active}
Takes place in: nucleus
Enzyme or catalyst: JNK1/2 {active}
Where:
  c-jun: family of Homo sapiens JUN; Bos taurus JUN; Gallus gallus JUN; Mus musculus Jun; Rattus norvegicus Jun
Followed by: step 19

Reaction 6: State transition
Reaction: ATP + Bcl-2 {active} -> ADP + Bcl-2
Takes place in: cytosol
Enzyme or catalyst: JNK1/2 {active}
Where:
  Bcl-2: family of Homo sapiens BCL2; Bos taurus BCL2; Gallus gallus BCL2; Mus musculus Bcl2; Pan troglodytes BCL2; Rattus norvegicus Bcl2

Reaction 7: State transition
Reaction: MKK3/6 + ATP -> ADP + MKK3/6 {active}
Takes place in: cytosol
Enzyme or catalyst: ASK-1 {active}
Where:
  MKK3/6: family of Homo sapiens MAP2K3, MAP2K6; Bos taurus MAP2K6; Canis lupus familiaris MAP2K6; Macaca mulatta MAP2K6; Monodelphis domestica MAP2K6; Mus musculus Map2k6, Map2k3; Pan troglodytes MAP2K6; Rattus norvegicus Map2k3, Map2k6
Followed by: step 8

Reaction 8: State transition
Reaction: ATP + p38 -> ADP + p38 {active}
Takes place in: cytosol
Enzyme or catalyst: MKK4 {active} | MKK3/6 {active}
Inhibitors (-): MKP5
Where:
  p38: family of Homo sapiens MAPK11, MAPK12, MAPK13, MAPK14; Bos taurus MAPK14, MAPK13; Caenorhabditis elegans pmk-1, pmk-2; Canis lupus familiaris MAPK14, MAPK12, MAPK13; Danio rerio mapk14b, mapk14a, mapk12a; Drosophila melanogaster p38b, p38a; Macaca mulatta MAPK14, MAPK11, MAPK12; Monodelphis domestica MAPK13, MAPK14; Mus musculus Mapk14, Mapk12, Mapk11, Mapk13; Pan troglodytes MAPK14, MAPK13; Rattus norvegicus Mapk14, Mapk13, Mapk12, Mapk11
Followed by: step 17, step 9, step 16, step 15

Reaction 9: Transport
Reaction: p38 {active} [cytosol] -> p38 {active} [nucleus]
Followed by: step 10, step 11, step 12, step 13, step 14

Reaction 10: State transition
Reaction: MEF-2 + ATP -> ADP + MEF-2
Takes place in: nucleus
Enzyme or catalyst: p38 {active}
Where:
  MEF-2: family of Homo sapiens MEF2C; Bos taurus MEF2A; Caenorhabditis briggsae A0AAE9DTX2; Caenorhabditis elegans mef-2; Canis lupus familiaris MEF2C; Danio rerio mef2ca; Macaca mulatta MEF2A, MEF2C; Monodelphis domestica MEF2C; Mus musculus Mef2c, Mef2a; Ornithorhynchus anatinus MEF2A, MEF2C; Pan troglodytes MEF2C, MEF2A
Followed by: step 19

Reaction 11: State transition
Reaction: Elk-1 + ATP -> ADP + Elk-1
Takes place in: nucleus
Enzyme or catalyst: JNK1/2 {active} | p38 {active}
Where:
  Elk-1: family of Homo sapiens ELK1; Mus musculus Elk1; Rattus norvegicus Elk1
Followed by: step 19

Reaction 12: State transition
Reaction: ATF-2 + ATP -> ADP + ATF-2
Takes place in: nucleus
Enzyme or catalyst: JNK1/2 {active} | p38 {active}
Followed by: step 19

Reaction 13: State transition
Reaction: CHOP + ATP -> ADP + CHOP
Takes place in: nucleus
Enzyme or catalyst: p38 {active}
Where:
  CHOP: family of Homo sapiens DDIT3; Bos taurus DDIT3; Canis lupus familiaris DDIT3; Mus musculus Ddit3; Pan troglodytes DDIT3; Rattus norvegicus Ddit3
Followed by: step 19

Reaction 14: Heterodimer association
Reaction: Myc + ATP + Max -> ADP + Complex (Max/Myc)
Takes place in: nucleus
Enzyme or catalyst: p38 {active}
Where:
  Myc: family of Homo sapiens MYC; Bos taurus MYC; Canis lupus familiaris MYC; Danio rerio myca, stat1a; Gallus gallus MYC; Macaca mulatta MYC; Mus musculus Myc, Stat1; Pan troglodytes MYC; Rattus norvegicus Myc; Strongylocentrotus purpuratus LOC373385
  Max: family of Homo sapiens MAX; Bos taurus MAX; Canis lupus familiaris MAX; Danio rerio max; Drosophila melanogaster Max; Macaca mulatta MAX; Mus musculus Max; Ornithorhynchus anatinus MAX; Pan troglodytes MAX; Rattus norvegicus Max
  Complex (Max/Myc) = complex of Myc, Max
Followed by: step 19

Reaction 15: State transition
Reaction: ATP + MNK1/2 -> ADP + MNK1/2 {active}
Takes place in: cytosol
Enzyme or catalyst: p38 {active}
Where:
  MNK1/2: family of Homo sapiens MKNK2, MKNK1; Bos taurus MKNK1; Danio rerio mknk2b; Macaca mulatta MKNK2, MKNK1; Mus musculus Mknk2, Mknk1; Rattus norvegicus Mknk2, Mknk1; Xenopus tropicalis mknk1
Followed by: step 16, Translation

Reaction 16: State transition
Reaction: ATP + cPLA2 -> ADP + cPLA2 {active}
Takes place in: cytosol
Enzyme or catalyst: MNK1/2 {active} | p38 {active}
Where:
  cPLA2: family of Homo sapiens PLA2G4A; Bos taurus PLA2G4A; Canis lupus familiaris PLA2G4A; Danio rerio pla2g4aa; Gallus gallus PLA2G4A; Macaca mulatta PLA2G4A, PLA2G4B; Monodelphis domestica F7CBU9; Mus musculus Pla2g4a; Ornithorhynchus anatinus PLA2G4A; Pan troglodytes PLA2G4A; Rattus norvegicus Pla2g4a

Reaction 17: State transition
Reaction: eEF2K -> eEF2K {active}
Takes place in: cytosol
Inhibitors (-): p38 {active}
Where:
  eEF2K: family of Homo sapiens EEF2K; Bos taurus EEF2K; Caenorhabditis elegans efk-1; Canis lupus familiaris EEF2K; Macaca mulatta EEF2K; Mus musculus Eef2k; Pan troglodytes EEF2K; Rattus norvegicus Eef2k

Reaction 18: State transition
Reaction: ATP + Stat1 -> ADP + Stat1
Takes place in: nucleus
Enzyme or catalyst: Unknown
Where:
  Stat1: family of Homo sapiens STAT1; Danio rerio stat1a; Macaca mulatta STAT1; Mus musculus Stat1; Pan troglodytes STAT1
Followed by: step 19

Reaction 19: Transcription
Product: genes (RNA)
Template: genes
Takes place in: nucleus
Positive regulators: c-jun {active} | Complex (Max/Myc) | MEF-2 | Stat1 | Elk-1 | ATF-2 | CHOP
Followed by: Cell Survival, Cell Death

Genes (45): BCL2, DDIT3, DUSP1, DUSP10, DUSP12, DUSP13B, DUSP14, DUSP15, DUSP16, DUSP18, DUSP19, DUSP2, DUSP21, DUSP22, DUSP26, DUSP29, DUSP3, DUSP4, DUSP5, DUSP6, DUSP7, DUSP8, DUSP9, EEF2K, ELK1, JUN, MAP2K3, MAP2K4, MAP2K6, MAPK11, MAPK12, MAPK13, MAPK14, MAPK8, MAPK9, MAX, MEF2C, MKNK1, MKNK2, MYC, PLA2G4A, STAT1, STYX, STYXL2, TXN